# EEF2KMT
Organism: Homo sapiens
Identifier: Q96G04
Protein name: Protein-lysine N-methyltransferase EEF2KMT

Regulation collected from pathway and interaction resources:
AR (Androgen receptor) regulates transcription of EEF2KMT [HTRIdb; PMID 20610535]
E2F4 (Transcription factor E2F4) regulates transcription of EEF2KMT [HTRIdb; PMID 17531812]
NR1I2 (Nuclear receptor subfamily 1 group I member 2) induces transcription of EEF2KMT [HTRI, HTRIdb, DoRothEA confidence D; PMID 19129222]
Binding partners, no direction known: PRTFDC1 [HPRD, HuRI, IntAct, SPIKE; PMID 16189514, 25416956, 31515488, 32296183, 17145710]

Intercellular roles and location: intracellular